Cyp4f4 (Cytochrome P450 4F4, P51869), Rattus norvegicus
=======================================================

Lipid metabolism enzyme curated in SwissLipids (SLP:000001704). Curated reactions: 5.

- leukotriene B4 + O2 + reduced [NADPH—hemoprotein reductase] => 20-hydroxy-leukotriene B4 + H2O + H+ + oxidized [NADPH—hemoprotein reductase] [RHEA:22177]
- 6-trans-leukotriene B4 + O2 + reduced [NADPH—hemoprotein reductase] => 20-hydroxy-6-trans-leukotriene B4 + H+ + H2O + oxidized [NADPH—hemoprotein reductase] [RHEA:48677]
- 1 Prostaglandin E1 + 1 O2 + 1 FMNH2 => 1 H2O + 1 H+ + 1 FMN + 1 20-hydroxy prostaglandin E1 [RHEA:52521]
- 1 O2 + 1 FMNH2 + 1 Prostaglandin A1 => 1 20-hydroxy prostaglandin A1 + 1 H+ + 1 H2O + 1 FMN [RHEA:52525]
- O2 + (5Z,8Z,11Z,14Z)-eicosatetraenoate + reduced-[NADPH--hemoprotein reductase] => H2O + 20-hydroxy-(5Z,8Z,11Z,14Z)-eicosatetraenoate + H+ + oxidized-[NADPH--hemoprotein reductase] [RHEA:39756]